Type: microRNA
Organism: Homo sapiens

Targets:
1. [this microRNA] destabilizes CHAC2 by post transcriptional regulation. PMID 39854306

Regulator: miR-223-5p
Identifier: URS0000485CBB_9606